One subsystem of iECABU_c1320, a genome-scale metabolic model of Escherichia coli ABU 83972: 246 reactions and 24 genes (part 2 of 2).

125. 2-acyl-glycerophospho-ethanolamine acyltransferase (n-C16:0), EC 2.3.1.40
   2-Acyl-sn-glycero-3-phosphoethanolamine (n-C16:0) + ATP + Hexadecanoate (n-C16:0) => AMP + Phosphatidylethanolamine (dihexadecanoyl, n-C16:0) + Diphosphate  (cytosol)
   Genes: aas
   MetaNetX MNXR94760

126. Aldose reductase (acetol)
   Acetol cytosol + H+ + Nicotinamide adenine dinucleotide - reduced => (R)-Propane-1,2-diol + Nicotinamide adenine dinucleotide  (cytosol)
   Genes: gldA
   MetaNetX MNXR95790

127. Glycerophosphodiester phosphodiesterase (Glycerophosphocholine), EC 3.1.4.46, 3.1.4.2
   Sn-Glycero-3-phosphocholine + H2O => Choline + Glycerol 3-phosphate + H+  (cytosol)
   Genes: ugpQ
   Rhea 16061, 16063; KEGG R01030; MetaNetX MNXR100410

128. Glycerophosphodiester phosphodiesterase (Glycerophosphocholine), EC 3.1.4.46, 3.1.4.2
   Sn-Glycero-3-phosphocholine + H2O => Choline + Glycerol 3-phosphate + H+  (periplasm)
   Genes: glpQ
   Rhea 16061, 16063; KEGG R01030; MetaNetX MNXR100410

129. Glycerophosphodiester phosphodiesterase (Glycerophosphoserine), EC 3.1.4.46
   Glycerophosphoserine + H2O => Glycerol 3-phosphate + H+ + L-Serine  (cytosol)
   Genes: ugpQ
   Rhea 29877, 29875; MetaNetX MNXR100412

130. Glycerophosphodiester phosphodiesterase (Glycerophosphoserine), EC 3.1.4.46
   Glycerophosphoserine + H2O => Glycerol 3-phosphate + H+ + L-Serine  (periplasm)
   Genes: glpQ
   Rhea 29877, 29875; MetaNetX MNXR100412

131. Glycerophosphodiester phosphodiesterase (Glycerophosphoinositol), EC 3.1.4.44
   Sn-Glycero-3-phospho-1-inositol + H2O => Glycerol 3-phosphate + H+ + Myo-Inositol  (cytosol)
   Genes: ugpQ
   Rhea 16502, 16501; KEGG R01193; MetaNetX MNXR100414

132. Glycerophosphodiester phosphodiesterase (Glycerophosphoinositol), EC 3.1.4.44
   Sn-Glycero-3-phospho-1-inositol + H2O => Glycerol 3-phosphate + H+ + Myo-Inositol  (periplasm)
   Genes: glpQ
   Rhea 16502, 16501; KEGG R01193; MetaNetX MNXR100414

133. Lysophospholipase L2 (2-acylglycerophosphoethanolamine, n-C12:0)
   2-Acyl-sn-glycero-3-phosphoethanolamine (n-C12:0) + H2O => Dodecanoate (n-C12:0) + Sn-Glycero-3-phosphoethanolamine + H+  (cytosol)
   Genes: pldB
   MetaNetX MNXR101183

134. Lysophospholipase L2 (2-acylglycerophosphoethanolamine, n-C14:0)
   2-Acyl-sn-glycero-3-phosphoethanolamine (n-C14:0) + H2O => Sn-Glycero-3-phosphoethanolamine + H+ + Tetradecanoate (n-C14:0)  (cytosol)
   Genes: pldB
   MetaNetX MNXR101184

135. Lysophospholipase L2 (2-acylglycerophosphoethanolamine, n-C14:1)
   2-Acyl-sn-glycero-3-phosphoethanolamine (n-C14:1) + H2O => Sn-Glycero-3-phosphoethanolamine + H+ + Tetradecenoate (n-C14:1)  (cytosol)
   Genes: pldB
   MetaNetX MNXR101185

136. Lysophospholipase L2 (2-acylglycerophosphoethanolamine, n-C16:0), EC 3.1.1.5
   2-Acyl-sn-glycero-3-phosphoethanolamine (n-C16:0) + H2O => Sn-Glycero-3-phosphoethanolamine + H+ + Hexadecanoate (n-C16:0)  (cytosol)
   Genes: pldB
   MetaNetX MNXR101186

137. Lysophospholipase L2 (2-acylglycerophosphoethanolamine, n-C16:1)
   2-Acyl-sn-glycero-3-phosphoethanolamine (n-C16:1) + H2O => Sn-Glycero-3-phosphoethanolamine + H+ + Hexadecenoate (n-C16:1)  (cytosol)
   Genes: pldB
   MetaNetX MNXR101187

138. Lysophospholipase L2 (2-acylglycerophosphoethanolamine, n-C18:0), EC 3.1.1.5
   2-Acyl-sn-glycero-3-phosphoethanolamine (n-C18:0) + H2O => Sn-Glycero-3-phosphoethanolamine + H+ + Octadecanoate (n-C18:0)  (cytosol)
   Genes: pldB
   MetaNetX MNXR101188

139. Lysophospholipase L2 (2-acylglycerophosphoethanolamine, n-C18:1)
   2-Acyl-sn-glycero-3-phosphoethanolamine (n-C18:1) + H2O => Sn-Glycero-3-phosphoethanolamine + H+ + Octadecenoate (n-C18:1)  (cytosol)
   Genes: pldB
   MetaNetX MNXR101189

140. Lysophospholipase L2 (2-acylglycerophosphoglycerol, n-C12:0)
   2-Acyl-sn-glycero-3-phosphoglycerol (n-C12:0) + H2O => Dodecanoate (n-C12:0) + Glycerophosphoglycerol + H+  (cytosol)
   Genes: pldB
   MetaNetX MNXR101190

141. Lysophospholipase L2 (2-acylglycerophosphoglycerol, n-C14:0)
   2-Acyl-sn-glycero-3-phosphoglycerol (n-C14:0) + H2O => Glycerophosphoglycerol + H+ + Tetradecanoate (n-C14:0)  (cytosol)
   Genes: pldB
   MetaNetX MNXR101191

142. Lysophospholipase L2 (2-acylglycerophosphoglycerol, n-C14:1)
   2-Acyl-sn-glycero-3-phosphoglycerol (n-C14:1) + H2O => Glycerophosphoglycerol + H+ + Tetradecenoate (n-C14:1)  (cytosol)
   Genes: pldB
   MetaNetX MNXR101192

143. Lysophospholipase L2 (2-acylglycerophosphoglycerol, n-C16:0)
   2-Acyl-sn-glycero-3-phosphoglycerol (n-C16:0) + H2O => Glycerophosphoglycerol + H+ + Hexadecanoate (n-C16:0)  (cytosol)
   Genes: pldB
   MetaNetX MNXR101193

144. Lysophospholipase L2 (2-acylglycerophosphoglycerol, n-C16:1)
   2-Acyl-sn-glycero-3-phosphoglycerol (n-C16:1) + H2O => Glycerophosphoglycerol + H+ + Hexadecenoate (n-C16:1)  (cytosol)
   Genes: pldB
   MetaNetX MNXR101194

145. Lysophospholipase L2 (2-acylglycerophosphoglycerol, n-C18:0)
   2-Acyl-sn-glycero-3-phosphoglycerol (n-C18:0) + H2O => Glycerophosphoglycerol + H+ + Octadecanoate (n-C18:0)  (cytosol)
   Genes: pldB
   MetaNetX MNXR101195

146. Lysophospholipase L2 (2-acylglycerophosphoglycerol, n-C18:1)
   2-Acyl-sn-glycero-3-phosphoglycerol (n-C18:1) + H2O => Glycerophosphoglycerol + H+ + Octadecenoate (n-C18:1)  (cytosol)
   Genes: pldB
   MetaNetX MNXR101196

147. Lysophospholipase L2 (2-acylglycerophosphotidate, n-C12:0), EC 3.1.1.5
   2-dodecanoyl-sn-glycerol 3-phosphate + H2O => Dodecanoate (n-C12:0) + Glycerol 3-phosphate + 2 H+  (cytosol)
   Genes: pldB
   MetaNetX MNXR101162

148. Lysophospholipase L2 (2-acylglycerophosphotidate, n-C14:0), EC 3.1.1.5
   2-tetradecanoyl-sn-glycerol 3-phosphate + H2O => Glycerol 3-phosphate + 2 H+ + Tetradecanoate (n-C14:0)  (cytosol)
   Genes: pldB
   MetaNetX MNXR101163

149. Lysophospholipase L2 (2-acylglycerophosphotidate, n-C14:1), EC 3.1.1.5
   2-tetradec-7-enoyl-sn-glycerol 3-phosphate + H2O => Glycerol 3-phosphate + 2 H+ + Tetradecenoate (n-C14:1)  (cytosol)
   Genes: pldB
   MetaNetX MNXR101164

150. Lysophospholipase L2 (2-acylglycerophosphotidate, n-C16:0), EC 3.1.1.5
   2-hexadecanoyl-sn-glycerol 3-phosphate + H2O => Glycerol 3-phosphate + 2 H+ + Hexadecanoate (n-C16:0)  (cytosol)
   Genes: pldB
   MetaNetX MNXR101165

151. Lysophospholipase L2 (2-acylglycerophosphotidate, n-C16:1)
   2-hexadec-9-enoyl-sn-glycerol 3-phosphate + H2O => Glycerol 3-phosphate + 2 H+ + Hexadecenoate (n-C16:1)  (cytosol)
   Genes: pldB
   MetaNetX MNXR101166

152. Lysophospholipase L2 (2-acylglycerophosphotidate, n-C18:0), EC 3.1.1.5
   2-octadecanoyl-sn-glycerol 3-phosphate + H2O => Glycerol 3-phosphate + 2 H+ + Octadecanoate (n-C18:0)  (cytosol)
   Genes: pldB
   MetaNetX MNXR101167

153. Lysophospholipase L2 (2-acylglycerophosphotidate, n-C18:1)
   2-octadec-11-enoyl-sn-glycerol 3-phosphate + H2O => Glycerol 3-phosphate + 2 H+ + Octadecenoate (n-C18:1)  (cytosol)
   Genes: pldB
   MetaNetX MNXR101168

154. Phosphatidylglycerol phosphate phosphatase (periplasm, n-C14:0), EC 3.1.3.27
   H2O + Phosphatidylglycerophosphate (didodecanoyl, n-C12:0) => Phosphatidylglycerol (didodecanoyl, n-C12:0) + Phosphate  (periplasm)
   Genes: pgpA or pgpB
   MetaNetX MNXR102560

155. Cardiolipin synthase (periplasmic, n-C12:0)
   2 Phosphatidylglycerol (didodecanoyl, n-C12:0) <=> Cardiolipin (tetradodecanoyl, n-C12:0) + Glycerol  (periplasm)
   Genes: ybhO or cls
   MetaNetX MNXR96781

156. Cardiolipin hydrolase (periplasm, n-C12:0)
   Cardiolipin (tetradodecanoyl, n-C12:0) + H2O => H+ + 1,2-didodecanoyl-sn-glycerol 3-phosphate + Phosphatidylglycerol (didodecanoyl, n-C12:0)  (periplasm)
   MetaNetX MNXR96774

157. Phosphatidate phosphatase (periplasmic, n-C12:0)
   H2O + 1,2-didodecanoyl-sn-glycerol 3-phosphate => 1,2-Diacyl-sn-glycerol (didodecanoyl, n-C12:0) + Phosphate  (periplasm)
   Genes: pgpB
   MetaNetX MNXR102347

158. Phospholipase A1 (phosphatidate, n-C12:0) (periplasm), EC 3.1.1.32
   H2O + 1,2-didodecanoyl-sn-glycerol 3-phosphate => 2-dodecanoyl-sn-glycerol 3-phosphate + Dodecanoate (n-C12:0)  (periplasm)
   Genes: pldA
   MetaNetX MNXR102967

159. Phospholipase A2 (phosphatidate, n-C12:0) (periplasm), EC 3.1.1.4
   H2O + 1,2-didodecanoyl-sn-glycerol 3-phosphate => 1-dodecanoyl-sn-glycerol 3-phosphate + Dodecanoate (n-C12:0) + H+  (periplasm)
   Genes: pldA
   MetaNetX MNXR102989

160. Lysophospholipase L1 (2-acylglycerophosphotidate, n-C12:0) (periplasm), EC 3.1.1.5
   1-dodecanoyl-sn-glycerol 3-phosphate + H2O => Dodecanoate (n-C12:0) + Glycerol 3-phosphate + H+  (periplasm)
   Genes: tesA
   MetaNetX MNXR101141

161. Phospholipase A1 (phosphatidylglycerol, n-C12:0) (periplasm)
   H2O + Phosphatidylglycerol (didodecanoyl, n-C12:0) => 2-Acyl-sn-glycero-3-phosphoglycerol (n-C12:0) + Dodecanoate (n-C12:0) + H+  (periplasm)
   Genes: pldA
   MetaNetX MNXR102981

162. Phospholipase A2 (phosphatidylglycerol, n-C12:0) (periplasm)
   H2O + Phosphatidylglycerol (didodecanoyl, n-C12:0) => 1-Acyl-sn-glycero-3-phosphoglycerol (n-C12:0) + Dodecanoate (n-C12:0) + H+  (periplasm)
   Genes: pldA
   MetaNetX MNXR103003

163. Lysophospholipase L1 (2-acylglycerophosphoglycerol, n-C12:0) (periplasm)
   1-Acyl-sn-glycero-3-phosphoglycerol (n-C12:0) + H2O => Dodecanoate (n-C12:0) + Glycerophosphoglycerol + H+  (periplasm)
   Genes: tesA
   MetaNetX MNXR101155

164. Glycerophosphodiester phosphodiesterase (Glycerophosphoglycerol), EC 3.1.4.46
   Glycerophosphoglycerol + H2O => Glycerol 3-phosphate + Glycerol + H+  (periplasm)
   Genes: glpQ
   MetaNetX MNXR100413

165. Cardiolipin synthase (periplasmic, n-C14:0)
   2 Phosphatidylglycerol (ditetradecanoyl, n-C14:0) <=> Cardiolipin (tetratetradecanoyl, n-C14:0) + Glycerol  (periplasm)
   Genes: cls or ybhO
   MetaNetX MNXR96782

166. Cardiolipin hydrolase (periplasm, n-C14:0)
   Cardiolipin (tetratetradecanoyl, n-C14:0) + H2O => H+ + 1,2-ditetradecanoyl-sn-glycerol 3-phosphate + Phosphatidylglycerol (ditetradecanoyl, n-C14:0)  (periplasm)
   MetaNetX MNXR96775

167. Phosphatidate phosphatase (periplasmic, n-C14:0)
   H2O + 1,2-ditetradecanoyl-sn-glycerol 3-phosphate => 1,2-Diacyl-sn-glycerol (ditetradecanoyl, n-C14:0) + Phosphate  (periplasm)
   Genes: pgpB
   MetaNetX MNXR102348

168. Phospholipase A1 (phosphatidate, n-C14:0) (periplasm), EC 3.1.1.32
   H2O + 1,2-ditetradecanoyl-sn-glycerol 3-phosphate => 2-tetradecanoyl-sn-glycerol 3-phosphate + Tetradecanoate (n-C14:0)  (periplasm)
   Genes: pldA
   MetaNetX MNXR102968

169. Phospholipase A2 (phosphatidate, n-C14:0) (periplasm), EC 3.1.1.4
   H2O + 1,2-ditetradecanoyl-sn-glycerol 3-phosphate => 1-tetradecanoyl-sn-glycerol 3-phosphate + H+ + Tetradecanoate (n-C14:0)  (periplasm)
   Genes: pldA
   MetaNetX MNXR102990

170. Lysophospholipase L1 (2-acylglycerophosphotidate, n-C14:0) (periplasm), EC 3.1.1.5
   1-tetradecanoyl-sn-glycerol 3-phosphate + H2O => Glycerol 3-phosphate + H+ + Tetradecanoate (n-C14:0)  (periplasm)
   Genes: tesA
   MetaNetX MNXR101142

171. Phospholipase A1 (phosphatidylglycerol, n-C14:0) (periplasm)
   H2O + Phosphatidylglycerol (ditetradecanoyl, n-C14:0) => 2-Acyl-sn-glycero-3-phosphoglycerol (n-C14:0) + H+ + Tetradecanoate (n-C14:0)  (periplasm)
   Genes: pldA
   MetaNetX MNXR102982

172. Phospholipase A2 (phosphatidylglycerol, n-C14:0) (periplasm)
   H2O + Phosphatidylglycerol (ditetradecanoyl, n-C14:0) => 1-Acyl-sn-glycero-3-phosphoglycerol (n-C14:0) + H+ + Tetradecanoate (n-C14:0)  (periplasm)
   Genes: pldA
   MetaNetX MNXR103004

173. Lysophospholipase L1 (2-acylglycerophosphoglycerol, n-C14:0) (periplasm)
   1-Acyl-sn-glycero-3-phosphoglycerol (n-C14:0) + H2O => Glycerophosphoglycerol + H+ + Tetradecanoate (n-C14:0)  (periplasm)
   Genes: tesA
   MetaNetX MNXR101156

174. Cardiolipin synthase (periplasmic, n-C14:1)
   2 Phosphatidylglycerol (ditetradec-7-enoyl, n-C14:1) <=> Cardiolipin (tetratetradec-7-enoyl, n-C14:1) + Glycerol  (periplasm)
   Genes: ybhO or cls
   MetaNetX MNXR96783

175. Cardiolipin hydrolase (periplasm, n-C14:1)
   Cardiolipin (tetratetradec-7-enoyl, n-C14:1) + H2O => H+ + 1,2-ditetradec-7-enoyl-sn-glycerol 3-phosphate + Phosphatidylglycerol (ditetradec-7-enoyl, n-C14:1)  (periplasm)
   MetaNetX MNXR96776

176. Phosphatidate phosphatase (periplasmic, n-C14:1)
   H2O + 1,2-ditetradec-7-enoyl-sn-glycerol 3-phosphate => 1,2-Diacyl-sn-glycerol (ditetradec-7-enoyl, n-C14:1) + Phosphate  (periplasm)
   Genes: pgpB
   MetaNetX MNXR102349

177. Phospholipase A1 (phosphatidate, n-C14:1) (periplasm), EC 3.1.1.32
   H2O + 1,2-ditetradec-7-enoyl-sn-glycerol 3-phosphate => 2-tetradec-7-enoyl-sn-glycerol 3-phosphate + Tetradecenoate (n-C14:1)  (periplasm)
   Genes: pldA
   MetaNetX MNXR102969

178. Phospholipase A2 (phosphatidate, n-C14:1) (periplasm), EC 3.1.1.4
   H2O + 1,2-ditetradec-7-enoyl-sn-glycerol 3-phosphate => 1-tetradec-7-enoyl-sn-glycerol 3-phosphate + H+ + Tetradecenoate (n-C14:1)  (periplasm)
   Genes: pldA
   MetaNetX MNXR102991

179. Lysophospholipase L1 (2-acylglycerophosphotidate, n-C14:1) (periplasm), EC 3.1.1.5
   1-tetradec-7-enoyl-sn-glycerol 3-phosphate + H2O => Glycerol 3-phosphate + H+ + Tetradecenoate (n-C14:1)  (periplasm)
   Genes: tesA
   MetaNetX MNXR101143

180. Phospholipase A1 (phosphatidylglycerol, n-C14:1) (periplasm)
   H2O + Phosphatidylglycerol (ditetradec-7-enoyl, n-C14:1) => 2-Acyl-sn-glycero-3-phosphoglycerol (n-C14:1) + H+ + Tetradecenoate (n-C14:1)  (periplasm)
   Genes: pldA
   MetaNetX MNXR102983

181. Phospholipase A2 (phosphatidylglycerol, n-C14:1) (periplasm)
   H2O + Phosphatidylglycerol (ditetradec-7-enoyl, n-C14:1) => 1-Acyl-sn-glycero-3-phosphoglycerol (n-C14:1) + H+ + Tetradecenoate (n-C14:1)  (periplasm)
   Genes: pldA
   MetaNetX MNXR103005

182. Lysophospholipase L1 (2-acylglycerophosphoglycerol, n-C14:1) (periplasm)
   1-Acyl-sn-glycero-3-phosphoglycerol (n-C14:1) + H2O => Glycerophosphoglycerol + H+ + Tetradecenoate (n-C14:1)  (periplasm)
   Genes: tesA
   MetaNetX MNXR101157

183. Cardiolipin synthase (periplasmic, n-C16:0)
   2 Phosphatidylglycerol (dihexadecanoyl, n-C16:0) <=> Cardiolipin (tetrahexadecanoyl, n-C16:0) + Glycerol  (periplasm)
   Genes: ybhO or cls
   MetaNetX MNXR96784

184. Cardiolipin hydrolase (periplasm, n-C16:0)
   Cardiolipin (tetrahexadecanoyl, n-C16:0) + H2O => H+ + 1,2-dihexadecanoyl-sn-glycerol 3-phosphate + Phosphatidylglycerol (dihexadecanoyl, n-C16:0)  (periplasm)
   MetaNetX MNXR96777

185. Phosphatidate phosphatase (periplasmic, n-C16:0), EC 3.1.3.4
   H2O + 1,2-dihexadecanoyl-sn-glycerol 3-phosphate => 1,2-Diacyl-sn-glycerol (dihexadecanoyl, n-C16:0) + Phosphate  (periplasm)
   Genes: pgpB
   MetaNetX MNXR102350

186. Phospholipase A1 (phosphatidate, n-C16:0) (periplasm), EC 3.1.1.32
   H2O + 1,2-dihexadecanoyl-sn-glycerol 3-phosphate => 2-hexadecanoyl-sn-glycerol 3-phosphate + Hexadecanoate (n-C16:0)  (periplasm)
   Genes: pldA
   MetaNetX MNXR102970

187. Phospholipase A2 (phosphatidate, n-C16:0) (periplasm), EC 3.1.1.4
   H2O + 1,2-dihexadecanoyl-sn-glycerol 3-phosphate => 1-hexadecanoyl-sn-glycerol 3-phosphate + H+ + Hexadecanoate (n-C16:0)  (periplasm)
   Genes: pldA
   MetaNetX MNXR102992

188. Lysophospholipase L1 (2-acylglycerophosphotidate, n-C16:0) (periplasm), EC 3.1.1.5
   1-hexadecanoyl-sn-glycerol 3-phosphate + H2O => Glycerol 3-phosphate + H+ + Hexadecanoate (n-C16:0)  (periplasm)
   Genes: tesA
   MetaNetX MNXR101144

189. Phospholipase A1 (phosphatidylglycerol, n-C16:0) (periplasm)
   H2O + Phosphatidylglycerol (dihexadecanoyl, n-C16:0) => 2-Acyl-sn-glycero-3-phosphoglycerol (n-C16:0) + H+ + Hexadecanoate (n-C16:0)  (periplasm)
   Genes: pldA
   MetaNetX MNXR102984

190. Phospholipase A2 (phosphatidylglycerol, n-C16:0) (periplasm)
   H2O + Phosphatidylglycerol (dihexadecanoyl, n-C16:0) => 1-Acyl-sn-glycero-3-phosphoglycerol (n-C16:0) + H+ + Hexadecanoate (n-C16:0)  (periplasm)
   Genes: pldA
   MetaNetX MNXR103006

191. Lysophospholipase L1 (2-acylglycerophosphoglycerol, n-C16:0) (periplasm)
   1-Acyl-sn-glycero-3-phosphoglycerol (n-C16:0) + H2O => Glycerophosphoglycerol + H+ + Hexadecanoate (n-C16:0)  (periplasm)
   Genes: tesA
   MetaNetX MNXR101158

192. Cardiolipin synthase (periplasmic, n-C16:1)
   2 Phosphatidylglycerol (dihexadec-9-enoyl, n-C16:1) <=> Cardiolipin (tetrahexadec-9-enoyl, n-C16:1) + Glycerol  (periplasm)
   Genes: cls or ybhO
   MetaNetX MNXR96786

193. Cardiolipin hydrolase (periplasm, n-C16:1)
   Cardiolipin (tetrahexadec-9-enoyl, n-C16:1) + H2O => H+ + 1,2-dihexadec-9-enoyl-sn-glycerol 3-phosphate + Phosphatidylglycerol (dihexadec-9-enoyl, n-C16:1)  (periplasm)
   MetaNetX MNXR96778

194. Phosphatidate phosphatase (periplasmic, n-C16:1)
   H2O + 1,2-dihexadec-9-enoyl-sn-glycerol 3-phosphate => 1,2-Diacyl-sn-glycerol (dihexadec-9-enoyl, n-C16:1) + Phosphate  (periplasm)
   Genes: pgpB
   MetaNetX MNXR102353

195. Phospholipase A1 (phosphatidate, n-C16:1) (periplasm)
   H2O + 1,2-dihexadec-9-enoyl-sn-glycerol 3-phosphate => 2-hexadec-9-enoyl-sn-glycerol 3-phosphate + Hexadecenoate (n-C16:1)  (periplasm)
   Genes: pldA
   MetaNetX MNXR102971

196. Phospholipase A2 (phosphatidate, n-C16:1) (periplasm)
   H2O + 1,2-dihexadec-9-enoyl-sn-glycerol 3-phosphate => 1-hexadec-9-enoyl-sn-glycerol 3-phosphate + H+ + Hexadecenoate (n-C16:1)  (periplasm)
   Genes: pldA
   MetaNetX MNXR102993

197. Lysophospholipase L1 (2-acylglycerophosphotidate, n-C16:1) (periplasm)
   1-hexadec-9-enoyl-sn-glycerol 3-phosphate + H2O => Glycerol 3-phosphate + H+ + Hexadecenoate (n-C16:1)  (periplasm)
   Genes: tesA
   MetaNetX MNXR101145

198. Phospholipase A1 (phosphatidylglycerol, n-C16:1) (periplasm)
   H2O + Phosphatidylglycerol (dihexadec-9-enoyl, n-C16:1) => 2-Acyl-sn-glycero-3-phosphoglycerol (n-C16:1) + H+ + Hexadecenoate (n-C16:1)  (periplasm)
   Genes: pldA
   MetaNetX MNXR102985

199. Phospholipase A2 (phosphatidylglycerol, n-C16:1) (periplasm)
   H2O + Phosphatidylglycerol (dihexadec-9-enoyl, n-C16:1) => 1-Acyl-sn-glycero-3-phosphoglycerol (n-C16:1) + H+ + Hexadecenoate (n-C16:1)  (periplasm)
   Genes: pldA
   MetaNetX MNXR103007

200. Lysophospholipase L1 (2-acylglycerophosphoglycerol, n-C16:1) (periplasm)
   1-Acyl-sn-glycero-3-phosphoglycerol (n-C16:1) + H2O => Glycerophosphoglycerol + H+ + Hexadecenoate (n-C16:1)  (periplasm)
   Genes: tesA
   MetaNetX MNXR101159

201. Cardiolipin synthase (periplasmic, n-C18:0)
   2 Phosphatidylglycerol (dioctadecanoyl, n-C18:0) <=> Cardiolipin (tetraoctadecanoyl, n-C18:0) + Glycerol  (periplasm)
   Genes: ybhO or cls
   MetaNetX MNXR96787

202. Cardiolipin hydrolase (periplasm, n-C18:0)
   Cardiolipin (tetraoctadecanoyl, n-C18:0) + H2O => H+ + 1,2-dioctadecanoyl-sn-glycerol 3-phosphate + Phosphatidylglycerol (dioctadecanoyl, n-C18:0)  (periplasm)
   MetaNetX MNXR96779

203. Phosphatidate phosphatase (periplasmic, n-C18:0)
   H2O + 1,2-dioctadecanoyl-sn-glycerol 3-phosphate => 1,2-Diacyl-sn-glycerol (dioctadecanoyl, n-C18:0) + Phosphate  (periplasm)
   Genes: pgpB
   MetaNetX MNXR102354

204. Phospholipase A1 (phosphatidate, n-C18:0) (periplasm), EC 3.1.1.32
   H2O + 1,2-dioctadecanoyl-sn-glycerol 3-phosphate => 2-octadecanoyl-sn-glycerol 3-phosphate + Octadecanoate (n-C18:0)  (periplasm)
   Genes: pldA
   MetaNetX MNXR102972

205. Phospholipase A2 (phosphatidate, n-C18:0) (periplasm), EC 3.1.1.4
   H2O + 1,2-dioctadecanoyl-sn-glycerol 3-phosphate => 1-octadecanoyl-sn-glycerol 3-phosphate + H+ + Octadecanoate (n-C18:0)  (periplasm)
   Genes: pldA
   MetaNetX MNXR102994

206. Lysophospholipase L1 (2-acylglycerophosphotidate, n-C18:0) (periplasm), EC 3.1.1.5
   1-octadecanoyl-sn-glycerol 3-phosphate + H2O => Glycerol 3-phosphate + H+ + Octadecanoate (n-C18:0)  (periplasm)
   Genes: tesA
   MetaNetX MNXR101146

207. Phospholipase A1 (phosphatidylglycerol, n-C18:0) (periplasm)
   H2O + Phosphatidylglycerol (dioctadecanoyl, n-C18:0) => 2-Acyl-sn-glycero-3-phosphoglycerol (n-C18:0) + H+ + Octadecanoate (n-C18:0)  (periplasm)
   Genes: pldA
   MetaNetX MNXR102986

208. Phospholipase A2 (phosphatidylglycerol, n-C18:0) (periplasm)
   H2O + Phosphatidylglycerol (dioctadecanoyl, n-C18:0) => 1-Acyl-sn-glycero-3-phosphoglycerol (n-C18:0) + H+ + Octadecanoate (n-C18:0)  (periplasm)
   Genes: pldA
   MetaNetX MNXR103008

209. Lysophospholipase L1 (2-acylglycerophosphoglycerol, n-C18:0) (periplasm)
   1-Acyl-sn-glycero-3-phosphoglycerol (n-C18:0) + H2O => Glycerophosphoglycerol + H+ + Octadecanoate (n-C18:0)  (periplasm)
   Genes: tesA
   MetaNetX MNXR101160

210. Cardiolipin synthase (periplasmic, n-C18:1)
   2 Phosphatidylglycerol (dioctadec-11-enoyl, n-C18:1) <=> Cardiolipin (tetraoctadec-11-enoyl, n-C18:1) + Glycerol  (periplasm)
   Genes: ybhO or cls
   MetaNetX MNXR96788

211. Cardiolipin hydrolase (periplasm, n-C18:1)
   Cardiolipin (tetraoctadec-11-enoyl, n-C18:1) + H2O => H+ + 1,2-dioctadec-11-enoyl-sn-glycerol 3-phosphate + Phosphatidylglycerol (dioctadec-11-enoyl, n-C18:1)  (periplasm)
   MetaNetX MNXR96780

212. Phosphatidate phosphatase (periplasmic, n-C18:1)
   H2O + 1,2-dioctadec-11-enoyl-sn-glycerol 3-phosphate => 1,2-Diacyl-sn-glycerol (dioctadec-11-enoyl, n-C18:1) + Phosphate  (periplasm)
   Genes: pgpB
   MetaNetX MNXR102356

213. Phospholipase A1 (phosphatidate, n-C18:1) (periplasm)
   H2O + 1,2-dioctadec-11-enoyl-sn-glycerol 3-phosphate => 2-octadec-11-enoyl-sn-glycerol 3-phosphate + Octadecenoate (n-C18:1)  (periplasm)
   Genes: pldA
   MetaNetX MNXR102973

214. Phospholipase A2 (phosphatidate, n-C18:1) (periplasm)
   H2O + 1,2-dioctadec-11-enoyl-sn-glycerol 3-phosphate => 1-octadec-11-enoyl-sn-glycerol 3-phosphate + H+ + Octadecenoate (n-C18:1)  (periplasm)
   Genes: pldA
   MetaNetX MNXR102995

215. Lysophospholipase L1 (2-acylglycerophosphotidate, n-C18:1) (periplasm)
   1-octadec-11-enoyl-sn-glycerol 3-phosphate + H2O => Glycerol 3-phosphate + H+ + Octadecenoate (n-C18:1)  (periplasm)
   Genes: tesA
   MetaNetX MNXR101147

216. Phospholipase A2 (phosphatidylglycerol, n-C18:1) (periplasm)
   H2O + Phosphatidylglycerol (dioctadec-11-enoyl, n-C18:1) => 1-Acyl-sn-glycero-3-phosphoglycerol (n-C18:1) + H+ + Octadecenoate (n-C18:1)  (periplasm)
   Genes: pldA
   MetaNetX MNXR103009

217. Lysophospholipase L1 (2-acylglycerophosphoglycerol, n-C18:1) (periplasm)
   1-Acyl-sn-glycero-3-phosphoglycerol (n-C18:1) + H2O => Glycerophosphoglycerol + H+ + Octadecenoate (n-C18:1)  (periplasm)
   Genes: tesA
   MetaNetX MNXR101161

218. Phospholipase A1 (phosphatidylglycerol, n-C18:1) (periplasm)
   H2O + Phosphatidylglycerol (dioctadec-11-enoyl, n-C18:1) => 2-Acyl-sn-glycero-3-phosphoglycerol (n-C18:1) + H+ + Octadecenoate (n-C18:1)  (periplasm)
   Genes: pldA
   MetaNetX MNXR102987

219. Phosphatidylglycerol phosphate phosphatase (periplasm, n-C14:0)
   H2O + Phosphatidylglycerophosphate (ditetradecanoyl, n-C14:0) => Phosphatidylglycerol (ditetradecanoyl, n-C14:0) + Phosphate  (periplasm)
   Genes: pgpA or pgpB
   MetaNetX MNXR102561

220. Phosphatidylglycerol phosphate phosphatase (periplasm, n-C14:1)
   H2O + Phosphatidylglycerophosphate (ditetradec-7-enoyl, n-C14:1) => Phosphatidylglycerol (ditetradec-7-enoyl, n-C14:1) + Phosphate  (periplasm)
   Genes: pgpA or pgpB
   MetaNetX MNXR102562

221. Phosphatidylglycerol phosphate phosphatase (periplasm, n-C16:0), EC 3.1.3.27
   H2O + Phosphatidylglycerophosphate (dihexadecanoyl, n-C16:0) => Phosphatidylglycerol (dihexadecanoyl, n-C16:0) + Phosphate  (periplasm)
   Genes: pgpA or pgpB
   MetaNetX MNXR102563

222. Phosphatidylglycerol phosphate phosphatase (periplasm, n-C16:1), EC 3.1.3.27
   H2O + Phosphatidylglycerophosphate (dihexadec-9-enoyl, n-C16:1) => Phosphatidylglycerol (dihexadec-9-enoyl, n-C16:1) + Phosphate  (periplasm)
   Genes: pgpA or pgpB
   MetaNetX MNXR102565

223. Phosphatidylglycerol phosphate phosphatase (periplasm, n-C18:0), EC 3.1.3.27
   H2O + Phosphatidylglycerophosphate (dioctadecanoyl, n-C18:0) => Phosphatidylglycerol (dioctadecanoyl, n-C18:0) + Phosphate  (periplasm)
   Genes: pgpA or pgpB
   MetaNetX MNXR102566

224. Phosphatidylglycerol phosphate phosphatase (periplasm, n-C18:1), EC 3.1.3.27
   H2O + Phosphatidylglycerophosphate (dioctadec-11-enoyl, n-C18:1) => Phosphatidylglycerol (dioctadec-11-enoyl, n-C18:1) + Phosphate  (periplasm)
   Genes: pgpA or pgpB
   MetaNetX MNXR102567

225. Phospholipase A1 (phosphatidylethanolamine, n-C12:0) (periplasm)
   H2O + Phosphatidylethanolamine (didodecanoyl, n-C12:0) => 2-Acyl-sn-glycero-3-phosphoethanolamine (n-C12:0) + Dodecanoate (n-C12:0) + H+  (periplasm)
   Genes: pldA
   MetaNetX MNXR102974

226. Phospholipase A1 (phosphatidylethanolamine, n-C14:0) (periplasm)
   H2O + Phosphatidylethanolamine (ditetradecanoyl, n-C14:0) => 2-Acyl-sn-glycero-3-phosphoethanolamine (n-C14:0) + H+ + Tetradecanoate (n-C14:0)  (periplasm)
   Genes: pldA
   MetaNetX MNXR102975

227. Phospholipase A1 (phosphatidylethanolamine, n-C14:1) (periplasm)
   H2O + Phosphatidylethanolamine (ditetradec-7-enoyl, n-C14:1) => 2-Acyl-sn-glycero-3-phosphoethanolamine (n-C14:1) + H+ + Tetradecenoate (n-C14:1)  (periplasm)
   Genes: pldA
   MetaNetX MNXR102976

228. Phospholipase A1 (phosphatidylethanolamine, n-C16:0) (periplasm), EC 3.1.1.32
   H2O + Phosphatidylethanolamine (dihexadecanoyl, n-C16:0) => 2-Acyl-sn-glycero-3-phosphoethanolamine (n-C16:0) + H+ + Hexadecanoate (n-C16:0)  (periplasm)
   Genes: pldA
   MetaNetX MNXR102977

229. Phospholipase A1 (phosphatidylethanolamine, n-C16:1) (periplasm)
   H2O + Phosphatidylethanolamine (dihexadec-9enoyl, n-C16:1) => 2-Acyl-sn-glycero-3-phosphoethanolamine (n-C16:1) + H+ + Hexadecenoate (n-C16:1)  (periplasm)
   Genes: pldA
   MetaNetX MNXR102978

230. Phospholipase A1 (phosphatidylethanolamine, n-C18:0) (periplasm), EC 3.1.1.32
   H2O + Phosphatidylethanolamine (dioctadecanoyl, n-C18:0) => 2-Acyl-sn-glycero-3-phosphoethanolamine (n-C18:0) + H+ + Octadecanoate (n-C18:0)  (periplasm)
   Genes: pldA
   MetaNetX MNXR102979

231. Phospholipase A1 (phosphatidylethanolamine, n-C18:1) (periplasm)
   H2O + Phosphatidylethanolamine (dioctadec-11-enoyl, n-C18:1) => 2-Acyl-sn-glycero-3-phosphoethanolamine (n-C18:1) + H+ + Octadecenoate (n-C18:1)  (periplasm)
   Genes: pldA
   MetaNetX MNXR102980

232. Phospholipase A2 (phosphatidylethanolamine, n-C12:0) (periplasm)
   H2O + Phosphatidylethanolamine (didodecanoyl, n-C12:0) => 1-Acyl-sn-glycero-3-phosphoethanolamine (n-C12:0) + Dodecanoate (n-C12:0) + H+  (periplasm)
   Genes: pldA
   MetaNetX MNXR102996

233. Lysophospholipase L1 (2-acylglycerophosphoethanolamine, n-C12:0) (periplasm)
   1-Acyl-sn-glycero-3-phosphoethanolamine (n-C12:0) + H2O => Dodecanoate (n-C12:0) + Sn-Glycero-3-phosphoethanolamine + H+  (periplasm)
   Genes: tesA
   MetaNetX MNXR101148

234. Glycerophosphodiester phosphodiesterase (Glycerophosphoethanolamine), EC 3.1.4.46, 3.1.4.2
   Sn-Glycero-3-phosphoethanolamine + H2O => Ethanolamine + Glycerol 3-phosphate + H+  (periplasm)
   Genes: glpQ
   Rhea 29320, 29322; KEGG R01470; MetaNetX MNXR100411

235. Phospholipase A2 (phosphatidylethanolamine, n-C14:0) (periplasm)
   H2O + Phosphatidylethanolamine (ditetradecanoyl, n-C14:0) => 1-Acyl-sn-glycero-3-phosphoethanolamine (n-C14:0) + H+ + Tetradecanoate (n-C14:0)  (periplasm)
   Genes: pldA
   MetaNetX MNXR102997

236. Lysophospholipase L1 (2-acylglycerophosphoethanolamine, n-C14:0) (periplasm)
   1-Acyl-sn-glycero-3-phosphoethanolamine (n-C14:0) + H2O => Sn-Glycero-3-phosphoethanolamine + H+ + Tetradecanoate (n-C14:0)  (periplasm)
   Genes: tesA
   MetaNetX MNXR101149

237. Phospholipase A2 (phosphatidylethanolamine, n-C14:1) (periplasm)
   H2O + Phosphatidylethanolamine (ditetradec-7-enoyl, n-C14:1) => 1-Acyl-sn-glycero-3-phosphoethanolamine (n-C14:1) + H+ + Tetradecenoate (n-C14:1)  (periplasm)
   Genes: pldA
   MetaNetX MNXR102998

238. Lysophospholipase L1 (2-acylglycerophosphoethanolamine, n-C14:1) (periplasm)
   1-Acyl-sn-glycero-3-phosphoethanolamine (n-C14:1) + H2O => Sn-Glycero-3-phosphoethanolamine + H+ + Tetradecenoate (n-C14:1)  (periplasm)
   Genes: tesA
   MetaNetX MNXR101150

239. Phospholipase A2 (phosphatidylethanolamine, n-C16:0) (periplasm)
   H2O + Phosphatidylethanolamine (dihexadecanoyl, n-C16:0) => 1-Acyl-sn-glycero-3-phosphoethanolamine (n-C16:0) + H+ + Hexadecanoate (n-C16:0)  (periplasm)
   Genes: pldA
   MetaNetX MNXR102999

240. Lysophospholipase L1 (2-acylglycerophosphoethanolamine, n-C16:0) (periplasm)
   1-Acyl-sn-glycero-3-phosphoethanolamine (n-C16:0) + H2O => Sn-Glycero-3-phosphoethanolamine + H+ + Hexadecanoate (n-C16:0)  (periplasm)
   Genes: tesA
   Rhea 40891, 40893; MetaNetX MNXR101151

241. Phospholipase A2 (phosphatidylethanolamine, n-C16:1) (periplasm)
   H2O + Phosphatidylethanolamine (dihexadec-9enoyl, n-C16:1) => 1-Acyl-sn-glycero-3-phosphoethanolamine (n-C16:1) + H+ + Hexadecenoate (n-C16:1)  (periplasm)
   Genes: pldA
   MetaNetX MNXR103000

242. Lysophospholipase L1 (2-acylglycerophosphoethanolamine, n-C16:1) (periplasm)
   1-Acyl-sn-glycero-3-phosphoethanolamine (n-C16:1) + H2O => Sn-Glycero-3-phosphoethanolamine + H+ + Hexadecenoate (n-C16:1)  (periplasm)
   Genes: tesA
   MetaNetX MNXR101152

243. Phospholipase A2 (phosphatidylethanolamine, n-C18:0) (periplasm)
   H2O + Phosphatidylethanolamine (dioctadecanoyl, n-C18:0) => 1-Acyl-sn-glycero-3-phosphoethanolamine (n-C18:0) + H+ + Octadecanoate (n-C18:0)  (periplasm)
   Genes: pldA
   MetaNetX MNXR143296

244. Lysophospholipase L1 (2-acylglycerophosphoethanolamine, n-C18:0) (periplasm)
   1-Acyl-sn-glycero-3-phosphoethanolamine (n-C18:0) + H2O => Sn-Glycero-3-phosphoethanolamine + H+ + Octadecanoate (n-C18:0)  (periplasm)
   Genes: tesA
   MetaNetX MNXR143196

245. Phospholipase A2 (phosphatidylethanolamine, n-C18:1) (periplasm)
   H2O + Phosphatidylethanolamine (dioctadec-11-enoyl, n-C18:1) => 1-Acyl-sn-glycero-3-phosphoethanolamine (n-C18:1) + H+ + Octadecenoate (n-C18:1)  (periplasm)
   Genes: pldA
   MetaNetX MNXR103002

246. Lysophospholipase L1 (2-acylglycerophosphoethanolamine, n-C18:1) (periplasm)
   1-Acyl-sn-glycero-3-phosphoethanolamine (n-C18:1) + H2O => Sn-Glycero-3-phosphoethanolamine + H+ + Octadecenoate (n-C18:1)  (periplasm)
   Genes: tesA
   MetaNetX MNXR101154

Subsystem: Glycerophospholipid Metabolism